IL18RAP: pathway-derived functional interactions
Reactome functional interaction network. Organism: Homo sapiens.

- IL18RAP acts on [activation, same reaction] STAT4.
- IL18RAP acts on [activation] MAPK8, MAPK9, NFKB1, RELA.
- IL18RAP is functionally linked, without direction, to [same complex, shared input] IL18, IL18R1.
- IL18RAP is functionally linked, without direction, to [same reaction] HLX, IL12A, IL12B, IL12RB1, IL12RB2, IL2, IL23A, IL23R, JAK2, TYK2.
- IL18RAP is inhibited by (-) [inhibition] IL18BP, IL37.